transmembrane protein 178
KEGG ortholog K28846
Symbol: TMEM178

Genes in model organisms:
* Homo sapiens (human): TMEM178B, TMEM178A
* Rattus norvegicus (rat): Tmem178a, Tmem178b
